brevetoxin 3
Bos taurus, Comparative Toxicogenomics Database, MeSH C546612

Brevetoxin 3 binds to protein:
- SCN9A (PMID 19486905)
